Glucose metabolism
Dysregulated metabolic enzymes and metabolic reprogramming in cancer cells. Annapoorna Sreedhar, et al. Biomed Rep. 2018 Jan;8(1):3-10. PMC5772474, F1

Glucose metabolism. Glycolysis is the catabolic process in which glucose is broken down to pyruvate via these 10 enzymatic steps. Numerous glycolytic enzymes are altered in cancer cells (purple ovals). GLUT, glucose transporter; HK, hexokinase; PPP, pentose phosphate pathway; PFKFB, 6-phosphofructo-2-kinase/fructose 2,6-bisphosphatase; GAPDH, glyceraldehyde-3-phosphate dehydrogenase; PGAM, phosphoglycerate mutase; PK, pyruvate kinase; LDH, lactate dehydrogenase; TCA, tricarboxylic acid cycle.
